One subsystem of iSFxv_1172, a genome-scale metabolic model of Shigella flexneri 2002017: 14 reactions and 13 genes.

1. S-adenosylhomocysteine nucleosidase, EC 3.2.2.9
   S-Adenosyl-L-homocysteine + H2O -> Adenine + S-Ribosyl-L-homocysteine  (cytosol)
   Genes: mtn

2. S-ribosylhomocysteine cleavage enzyme, EC 4.4.1.21
   S-Ribosyl-L-homocysteine -> 4,5-dihydroxy-2,3-pentanedione + L-Homocysteine  (cytosol)
   Genes: luxS

3. 4,5-dihydroxy-2,3-pentanedione cyclization (spontaneous)
   4,5-dihydroxy-2,3-pentanedione -> (2R,4S)-2-methyl-2,4-dihydroxydihydrofuran-3-one  (cytosol)
   Genes: none (spontaneous)

4. (2R,4S)-2-methyl-2,3,3,4-tetrahydroxytetrahydrofuran synthesis (spontaneous)
   H2O + (2R,4S)-2-methyl-2,4-dihydroxydihydrofuran-3-one -> (2R,4S)-2-methyl-2,3,3,4-tetrahydroxytetrahydrofuran  (cytosol)
   Genes: none (spontaneous)

5. 4,5-dihydroxy-2,3-pentanedione cyclization (spontaneous)
   4,5-dihydroxy-2,3-pentanedione -> H2O + 4-hydroxy-5-methyl-3(2H)-furanone  (cytosol)
   Genes: none (spontaneous)

6. Methionine synthase, EC 2.1.1.13
   5-Methyltetrahydrofolate + L-Homocysteine -> H+ + L-Methionine + 5,6,7,8-Tetrahydrofolate  (cytosol)
   Genes: metH or metE

7. Methionine adenosyltransferase, EC 2.5.1.6
   ATP + H2O + L-Methionine -> S-Adenosyl-L-methionine + Phosphate + Diphosphate  (cytosol)
   Genes: metK

8. Methionine oxidation (spontaneous)
   Hydrogen peroxide + L-Methionine -> H2O + L-Methionine Sulfoxide  (cytosol)
   Genes: none (spontaneous)

9. L-methionine-S-oxide reductase, EC 1.8.4.14, 1.8.4.13
   L-Methionine Sulfoxide + Reduced thioredoxin -> H2O + L-Methionine + Oxidized thioredoxin  (cytosol)
   Genes: (msrA and trxC) or (msrA and trxA)

10. Methionine oxidation 2 (spontaneous)
   Hydrogen peroxide + L-Methionine -> H2O + L-methionine-R-sulfoxide  (cytosol)
   Genes: none (spontaneous)

11. L-methionine-R-sulfoxide reductase, EC 1.8.4.14
   L-methionine-R-sulfoxide + Reduced thioredoxin -> H2O + L-Methionine + Oxidized thioredoxin  (cytosol)
   Genes: (msrB and trxC) or (msrB and trxA)

12. Homoserine O-succinyltransferase, EC 2.3.1.46
   L-Homoserine + Succinyl-CoA -> CoA + O-Succinyl-L-homoserine  (cytosol)
   Genes: metA

13. O-succinylhomoserine lyase (L-cysteine), EC 2.5.1.48
   L-Cysteine + O-Succinyl-L-homoserine -> L-Cystathionine + H+ + Succinate  (cytosol)
   Genes: metB

14. Cystathionine b-lyase, EC 4.4.1.8
   L-Cystathionine + H2O -> L-Homocysteine + Ammonium + Pyruvate  (cytosol)
   Genes: malY or metC

Genes: mtn, malY, metC, metA, metK, metH, metE, msrA, trxC, trxA, msrB, luxS, metB

Subsystem: Methionine Metabolism